Pathway: N-acetylmuramate degradation
Organism: Staphylococcus saprophyticus subsp. saprophyticus (strain ATCC 15305 / DSM 20229 / NCIMB 8711 / NCTC 7292 / S-41)

Class: Amino-sugar metabolism

Member: N-acetylmuramic acid 6-phosphate etherase, gene murQ (SSP0595), UniProt Q49ZN6, EC 4.2.1.126
  N-acetyl-D-muramate 6-phosphate + H2O = N-acetyl-D-glucosamine 6-phosphate + (R)-lactate [RHEA:26410]
  Function: Specifically catalyzes the cleavage of the D-lactyl ether substituent of MurNAc 6-phosphate, producing GlcNAc 6-phosphate and D-lactate.
  Evidence for the pathway: by sequence model
